Octopamine
Mus musculus, Comparative Toxicogenomics Database, MeSH D009655

Octopamine results in increased activity of protein:
- Taar1 (PMID 19725810)

Interactions in context:
- [Octopamine results in increased activity of TAAR1 protein] which results in increased abundance of Cyclic AMP (PMID 19725810)
